Pathway figure: MSC-exosomes are capable of protecting against radiation-induced damage to hematopoietic and nonhematopoietic systems
Paper: Mesenchymal Stem Cell-Derived Exosomes: Biological Function and Their Therapeutic Potential in Radiation Damage. Xiaoyu Pu, et al. Cells. 2021 Jan;10(1):42. PMC7823972, F2
Possible Homo sapiens genes, matched automatically to the figure's text: EGF, MIR654, MIR221, MIR155, MIR210, MSC

Caption: MSC-exosomes are capable of protecting against radiation-induced damage to hematopoietic and nonhematopoietic systems. In hematopoietic reconstruction post irradiation, MSC-exosomes enhance hematopoietic cell survival and proliferation by carrying functional molecules, such as the pro-regeneration miRNAs miRNA221, miRNA451 and miRNA654, the anti-apoptosis-related miRNAs miRNA210, miRNA106b and miRNA155, the hematopoiesis-related cytokines G-CSF and IL-8, and the hematopoiesis-related growth factor VEGF. In addition, MSC-exosomes can protect irradiated bone marrow MSCs from radiation-induced DNA and oxidative stress damage by activating the Wnt/β-catenin signaling pathway. With regard to the non-hematopoietic system, MSC-exosomes reduce apoptosis of skin epidermal, lung alveolar epithelium and intestinal epithelium cells, as MSC-exosomal miRNAs likely mediate repair of DNA double-strand breaks in damaged cells. Oxidative stress reaction and DNA damage are the major processes in radiation damage. MSC-exosomes can overcome these crucial events effectively, and have potential to suppress the development of acute and chronic radiation damage from several aspects. MSC-exosomes also facilitate vascular endothelium proliferation owing to their bioactive cargo molecules, such as PDGF, FGF and EGF.
